peptidoglycan beta-N-acetylmuramidase
KEGG ortholog K28880
Symbol: namZ
EC: 3.2.1.92

[Genes in model organisms]
Bacillus subtilis subsp. subtilis 168: ybbC
